Organism: Mus musculus

Receptors in cell-cell communication lists:
H2-K1|H2-D1|H2-Q4|H2-Q7|H2-Q10: listed by Baccin 2020; membrane ligand; curators' verdict: correct; KEGG map 04650

Ligand: Klra8
Protein name: Killer cell lectin-like receptor 8